Biosynthetic pathway of cuticle compounds, modified from
Cuticular Lipids as a Cross-Talk among Ants, Plants and Butterflies. Francesca Barbero. Int J Mol Sci. 2016 Dec;17(12):1966. PMC5187766, F2

Biosynthetic pathway of cuticle compounds, modified from []. Decarbonylation (grey arrows) and acyl reduction (black arrows) pathways are shown. Dotted arrows indicate potential, minor steps. Plant and insect (adapted from []) decarbonylation are marked in green and brown, respectively. See the main text for further explanation.
